TRPS1 (transcriptional repressor GATA binding 1)
Homo sapiens, CollecTRI

Content: signed transcription factor to target gene interactions collected from curated and text-mined resources

Activated targets (1):
- VEGFA (vascular endothelial growth factor A): ExTRI, NTNU curated; PMID 24595984

Repressed targets (6):
- GDF5 (growth differentiation factor 5): GEREDB, SIGNOR; PMID 18363966
- RUNX1 (RUNX family transcription factor 1): Pavlidis2021, TFactS; PMID 21122804
- RUNX2 (RUNX family transcription factor 2): ExTRI, NTNU curated, TRRUST; PMID 16140555
- SOX9 (SRY-box transcription factor 9): ExTRI, NTNU curated; PMID 23133399
- STAT3 (signal transducer and activator of transcription 3): ExTRI, NTNU curated; PMID 17997399
- ZEB2 (zinc finger E-box binding homeobox 2): GOA; PMID 21673316

Targets with no sign in the literature, counted as activated by default (10):
- CCND1 (cyclin D1): GEREDB; PMID 17997399
- DSPP (dentin sialophosphoprotein): ExTRI; PMID 22508542
- ABCB1 (ATP binding cassette subfamily B member 1): ExTRI; PMID 24491996
- ERBB2 (erb-b2 receptor tyrosine kinase 2): ExTRI; PMID 21761336
- TRPS1 (transcriptional repressor GATA binding 1): ExTRI; PMID 17997399
- PECAM1 (platelet and endothelial cell adhesion molecule 1): ExTRI; PMID 24595984
- KLK3 (kallikrein related peptidase 3): ExTRI, TRRUST; PMID 14680804
- EXT1 (exostosin glycosyltransferase 1): GEREDB; PMID 9150732
- BCL2 (BCL2 apoptosis regulator): ExTRI, GEREDB; PMID 17997399
- BGLAP (bone gamma-carboxyglutamate protein): ExTRI, NTNU curated; PMID 19759027
